Organism: Escherichia coli K-12 MG1655
EC: 5.3.1.35
General function: hydroxypyruvate isomerase activity
Specific function: Catalyzes the reversible isomerization between hydroxypyruvate and 2-hydroxy-3-oxopropanoate (also termed tartronate semialdehyde).

Pathways
Glyoxylate and dicarboxylate metabolism (ec00630); Metabolic pathways (eco01100)

Gene Ontology
Function: hydroxypyruvate isomerase activity

Protein: Putative hydroxypyruvate isomerase YgbM (ygbM, b2739, UniProt Q46891)